MNXR198677: alcohol dehydrogenase [NAD(P)+]

Reaction: NADH (MNXM10) + (2E,6E)-farnesal (MNXM1368735) + H(+) (MNXM1) = (2-cis,6-cis)-farnesol (MNXM1107775) + NAD(+) (MNXM8)
Mass and charge balanced.
Compounds:
- NADH (MNXM10; chebi:57945), C21H27N7O14P2, charge -2, SMILES NC(=O)C1=CN([C@@H]2O[C@H](COP(=O)([O-])OP(=O)([O-])OC[C@H]3O[C@@H](N4C=NC5=C4N=CN=C5N)[C@H](O)[C@@H]3O)[C@@H](O)[C@H]2O)C=CC1
- (2E,6E)-farnesal (MNXM1368735; chebi:15894), C15H24O, charge 0, SMILES CC(C)=CCC/C(C)=C/CC/C(C)=C/C=O
- H(+) (MNXM1; mnx:PROTON), H, charge 1, SMILES [H+]
- (2-cis,6-cis)-farnesol (MNXM1107775; chebi:42680), C15H26O, charge 0, SMILES CC(C)=CCC/C(C)=C\CC/C(C)=C\CO
- NAD(+) (MNXM8; chebi:57540), C21H26N7O14P2, charge -1, SMILES NC(=O)C1=CC=C[N+]([C@@H]2O[C@H](COP(=O)([O-])OP(=O)([O-])OC[C@H]3O[C@@H](N4C=NC5=C4N=CN=C5N)[C@H](O)[C@@H]3O)[C@@H](O)[C@H]2O)=C1
EC numbers: 1.1.1.71 (alcohol dehydrogenase [NAD(P)(+)])

The same reaction in each source database:
- ModelSEED rxn35729 (alcohol dehydrogenase [NAD(P)+]; ALCOHOL-DEHYDROGENASE-NADP+-RXN.c.metaexp.2-TRANS6-TRANS-FARNESAL_CPD-9101_NAD_NADH; alcohol dehydrogenase [NAD(P)]; alcohol:NAD(P)+ oxidoreductase; aldehyde reductase (NADPH/NADH); retinal reductase): NAD + (2Z,6Z)-3,7,11-trimethyldodeca-2,6,10-trien-1-ol = NADH + H+ + 2-trans,6-trans-Farnesal
